alpha-carotene
Homo sapiens, Comparative Toxicogenomics Database, MeSH C041635

Interactions in context:
- MGMT gene SNP affects the susceptibility to alpha-carotene (PMID 16014702)
